Possible Homo sapiens genes, matched automatically to the figure's text: AR, SSTR2, BCR, GRPR

Caption: Clinical decision algorithm for selecting alternative PET tracers in prostate cancer imaging beyond PSMA. The flowchart provides guidance for tracer selection based on initial PSMA PET/CT results and subsequent clinical considerations including tumor biology, treatment history, and specific diagnostic objectives. PSMA: Prostate-Specific Membrane Antigen; PET: Positron Emission Tomography; CT: Computed Tomography; GRPR: Gastrin-Releasing Peptide Receptor; AR: Androgen Receptor; ARPI: Androgen Receptor Pathway Inhibitor; SSTR2: Somatostatin Receptor Subtype 2; BCR: Biochemical Recurrence
Paper: Prostate Cancer Imaging Beyond PSMA: Applications of GRPR, AR, and Amino Acid Tracers. Farzana Z. Ali, et al. Diagnostics (Basel). 2025 Nov;15(21). PMC12607618, F1
Pathway figure: Clinical decision algorithm for selecting alternative PET tracers in prostate cancer imaging beyond PSMA
